# TIMM17B
Organism: Homo sapiens
Identifier: O60830
Protein name: Mitochondrial import inner membrane translocase subunit Tim17-B

Regulation collected from pathway and interaction resources:
Binding partners, no direction known: TIMM23 [HINT, HPRD, HuRI, IntAct; PMID 23263864, 10339406, 32296183]

Intercellular roles and location: intracellular, transmembrane, transmembrane predicted